vsx2 (ZFIN:ZDB-GENE-001222-1)
GO-CAM causal activity model. Organism: Danio rerio.

Annotated activities:
- vsx2 acts causally upstream of or within regulation of neural retina development [PMID 25872183]
- vsx2 acts causally upstream of or within negative regulation of transcription by RNA polymerase II [PMID 19344499]
- vsx2 has sequence-specific DNA binding [PMID 19344499]